OPIOID signalling
Organism: Homo sapiens
Source: CellChatDB v2

Ligand -> receptor pairs (+ joins subunits):
PDYN -> OPRD1 (secreted signaling; KEGG: hsa04080)
PDYN -> OPRK1 (secreted signaling; KEGG: hsa04080)
PDYN -> OPRL1 (secreted signaling; KEGG: hsa04080)
PDYN -> OPRM1 (secreted signaling; KEGG: hsa04080)
PENK -> OPRD1 (secreted signaling; KEGG: hsa04080)
PENK -> OPRK1 (secreted signaling; KEGG: hsa04080)
PENK -> OPRL1 (secreted signaling; KEGG: hsa04080)
PENK -> OPRM1 (secreted signaling; KEGG: hsa04080)
POMC -> OPRD1 (secreted signaling; KEGG: hsa04080)
POMC -> OPRK1 (secreted signaling; KEGG: hsa04080)
POMC -> OPRL1 (secreted signaling; KEGG: hsa04080)
POMC -> OPRM1 (secreted signaling; KEGG: hsa04080)
b-Endorphin (made or released through POMC) -> OPRD1 (non-protein signaling; PMID 29934561, 34724150)
b-Endorphin (made or released through POMC) -> OPRM1 (non-protein signaling; PMID 29934561, 34724150)
b-Endorphin (made or released through POMC) -> OPRK1 (non-protein signaling; PMID 29934561, 34724150)
PNOC -> OPRL1 (non-protein signaling; PMID 29934561, 34724150)

Ligand-side genes: PDYN (Proenkephalin-B); PENK (Proenkephalin-A); PNOC (Prepronociceptin); POMC (Pro-opiomelanocortin)
Receptor genes: OPRD1 (Delta-type opioid receptor); OPRK1 (Kappa-type opioid receptor); OPRL1 (Nociceptin receptor); OPRM1 (Mu-type opioid receptor)